Protein complexes predicted from mass spectrometry experiments, hu.MAP 3.0, confidence level 6 of 6 (1 is the highest)
Organism: Homo sapiens

Complex 14645.1: TPP1, NAPSA
Complex 14646.1: COL4A1, COL5A2, COL6A3, COL4A5, COL4A4, COL13A1, LAIR2, ZBED2, COL17A1
Complex 14647.1: DHRS3, CXCL6, C12orf75
Complex 14648.1: FAH, AGFG1
Complex 14650.1: ARVCF, AXIN1, CTNND1, NR3C1, AR, CDH2, ZBTB25, APC, CTNNA1, CTNNB1, CDH4, CDH8, CDH11, CDH12, MTERF2, AMER1, CDH24, ZFP82, CTNNBIP1, MAP10, CTNNA3, CDH10
Complex 14651.1: TPPP, IHO1, PCTP
Complex 14652.1: SUV39H1, MAGEC1, ENKD1
Complex 14653.1: ZGRF1, PPP2R3C, CEP19, RARRES2
Complex 14654.1: MOCS3, AHSA1, IRF3, MAP6
Complex 14655.1: FSD2, IFFO1
Complex 14656.1: F12, AMBP, CFI, C8A, C8G, SERPINF2, C6, P31941, CFHR2, MMP12, GSTM5, CFHR1, KYNU, PFKFB3, STEAP4, CYB5R2, ABCA12, STING1, PDLIM2, FERMT1, PRSS27
Complex 14657.1: PAPSS2, SPANXD, SPANXB1, Q9NS26
Complex 14658.1: NOTCH1, RBPJ, NSMF, MAML1
Complex 14659.1: UBXN7, ADK, IL27
Complex 14660.1: KIAA1217, TRIB2
Complex 14661.1: SLIT1, GALNT3, SYNE2, TMCC3, RFNG
Complex 14662.1: CAV2, TAS2R31, TAS2R50, SLC7A6OS
Complex 14663.1: TRIM38, GPR137B, SMC2, KLKB1, TYK2, NCAPD3, NCAPH, NCAPD2, NCAPH2, NCAPG2, ARPC1A, DUS3L, NCAPG, SMC4
Complex 14664.1: RCCD1, GLI3, TBCC, KDM8
Complex 14665.1: BCAT1, ADPRH, MORN5, PRXL2B
Complex 14666.1: CD80, SFXN5
Complex 14667.1: PTTG1, ESPL1, CACUL1, KLHL34, M1AP, DDX11
Complex 14668.1: OXCT1, OXCT2, OR51E2, ICAM5
Complex 14669.1: TSLIG3B, TSLIG2, RTRAF
Complex 14670.1: MSTN, PRTG
Complex 14671.1: IRF2, CTSS, TEAD1, VGLL4, TEAD4, TEAD2, IRF2BP2, IRF2BP1, TEAD3, WWTR1, IRF2BPL
Complex 14672.1: NEK3, ECT2, STK36
Complex 14673.1: CYP2B6, DDI2, CPXCR1, NRIP3
Complex 14674.1: CIBAR1, CCN1, PTPN13, GALNT3, DZIP1, ZCCHC10
Complex 14675.1: SMR3B, MGP, SAA2, LPO, TIMM10, ZBTB6, PRR27, ACKR4
Complex 14676.1: CCN6, WNT2, IGFBP4, NOTCH1, NOTCH2, RBPJ, ZNF783, MAML1, PASK, WNT10A, NOTCH3
Complex 14677.1: PFN1, PFN2, NKX2-5, NAA80, SESN1
Complex 14678.1: CHEK1, TDP2, USP5, RPIA, GPSM2, TCEAL1, INSC, NOTCH2NLA, AMN1, SPMIP5, GTSF1, ZUP1, SCNM1, POGK, SBNO2, KDM3A
Complex 14679.1: CUX2, PDX1, NAV3
Complex 14680.1: PSG9, ZBTB44, CAMK1G, CELSR3
Complex 14681.1: ZNF749, AKAP3, PRKAR1A, MAP2, PRKAR2A, PRKACA, PRKACG, PRKACB, AKAP5, PRKAR1B, PRKAR2B, PRKX, AKAP13, SPA17, MAPRE1, PDE4DIP, CRYBG3, PADI6, CEP68, AKAP14, GPR161, AKAP1, CDK5RAP2, AKAP9, AKAP19, ROPN1B, ROPN1, KLHL28, SCN11A, AKAP11, PALM2AKAP2
Complex 14682.1: CD81, ACTG2, CAPS, DNAJC14, IGSF8, ZC2HC1A, SLC7A7
Complex 14683.1: LGALS3, PTPRZ1
Complex 14684.1: PCDHB14, PCDHGA9, PCDHGA8, PCDHGA7, PCDHGA5, PCDHGA4, PCDHGA3, PCDHGA10, PCDHA9
Complex 14685.1: SECTM1, ADGRA2
